delta3, delta2-enoyl-CoA isomerase (ECI1, UniProt O04469)

Organism: Arabidopsis thaliana
EC: 5.3.3.8

Reactions catalysed:
trans2,cis-5-dienoyl-CoA => trans3,cis-5-dienoyl-CoA
trans-3-enoyl-CoA <=> a trans-2-enoyl-CoA 

Function:
Delta3, delta2-enoyl-CoA isomerase is an enzyme in the peroxisome that catalyzes the isomerization of both 3-cis and 3-trans double bonds into the 2-trans form in fatty acid beta-oxidation. In Arabidopsis thaliana, enoyl-CoA delta isomerase is expressed differentially by 3 different genes (ECI1, ECI2, ECI3). This enzyme catalyzes the conversion of a a trans-3-enoyl-CoA into a trans-2-enoyl-CoA in the fatty acid beta-oxidation II pathway.